Organism: Homo sapiens
Modification: phosphorylation

Substrates and sites (the sources may list a subunit or partner of the modifying enzyme):
1. CCM2: Ser384 [PhosphoSite, SIGNOR; PMID 22782892]
2. PDCD10: Ser39 [PhosphoSite, SIGNOR; PMID 19370760]; Thr43 [PhosphoSite, SIGNOR; PMID 19370760]
3. SAV1: Thr26 [REACH, SIGNOR; PMID 32292165]
4. [this protein]: Thr174 [HPRD, KEA, PhosphoSite; PMID 15037601, 18452278]
5. YWHAZ: Ser58 [HPRD, KEA, PhosphoSite, REACH, phosphoELM; PMID 15037601, 21081103]

Enzyme: STK25
Protein name: Serine/threonine-protein kinase 25